Organism: Homo sapiens
Category: Signaling

Proteins
5'-nucleotidase (NT5E, P21589)

Compounds and other labels in the diagram
tRNA(Ala)

Pathway: TLR (PW123840)